# dnaA regulon

Organism: Escherichia coli K-12 MG1655
Source: CoryneRegNet 7

Activated targets (1):
- polA (b3863), DNA polymerase I: site TATCCACAT, experimental (RegulonDB)

Repressed targets (8):
Operon starting at b3702
  - recF (b3700), recombination mediator protein RecF: experimental (RegulonDB)
  - dnaA (b3702), chromosomal replication initiator protein DnaA: site TTTCTCACA and TTATCCACA and TTTTCCCGA and CTTTCCAGA, experimental (RegulonDB); site CGATTTATC, experimental (RegulonDB)
  - dnaN (b3701), beta sliding clamp: experimental (RegulonDB)
- rpoH (b3461), RNA polymerase sigma factor RpoH: site TTATCCACA and TGTGAATAA, experimental (RegulonDB)
- yjeV (b4670), uncharacterized protein YjeV: site ATATCCACA and TTATCCACA, experimental (RegulonDB)
- aldA (b1415), aldehyde dehydrogenase A: site GTTAATTAA, experimental (RegulonDB)
Operon starting at b2508
  - guaB (b2508), inosine 5'-monophosphate dehydrogenase: site TTGTGGATA, experimental (RegulonDB)
  - guaA (b2507), GMP synthetase: experimental (RegulonDB)

Targets with both effects (3):
Operon starting at b2234
  - nrdA (b2234), ribonucleoside-diphosphate reductase 1 subunit alpha: site GTTATGCAC and TTATCCACA, experimental (RegulonDB); site TTTTCACAC, experimental (RegulonDB)
  - nrdB (b2235), ribonucleoside-diphosphate reductase 1 subunit beta: experimental (RegulonDB)
  - yfaE (b2236), ferredoxin-like diferric-tyrosyl radical cofactor maintenance protein YfaE: experimental (RegulonDB)

Regulator gene: b3702, chromosomal replication initiator protein DnaA
